UMP biosynthesis via de novo pathway in Burkholderia pseudomallei (strain 668)

Class: Pyrimidine metabolism

Sub-pathway: (S)-dihydroorotate from bicarbonate
Step 2 of 3: Aspartate carbamoyltransferase catalytic subunit, gene pyrB (BURPS668_3109), UniProt A3NCQ0, EC 2.1.3.2
  carbamoyl phosphate + L-aspartate = N-carbamoyl-L-aspartate + phosphate + H(+) [RHEA:20013]
  Function: Catalyzes the condensation of carbamoyl phosphate and aspartate to form carbamoyl aspartate and inorganic phosphate, the committed step in the de novo pyrimidine nucleotide biosynthesis pathway.
  Evidence for the pathway: by sequence model

Sub-pathway: orotate from (S)-dihydroorotate (quinone route)
Step 1 of 1: Dihydroorotate dehydrogenase (quinone), gene pyrD (BURPS668_1809), UniProt A3N925, EC 1.3.5.2
  (S)-dihydroorotate + a quinone = orotate + a quinol [RHEA:30187]
  Cofactors: FMN
  Location: Cell membrane; Peripheral membrane protein
  Function: Catalyzes the conversion of dihydroorotate to orotate with quinone as electron acceptor.
  Evidence for the pathway: by sequence model
